TRNA-queuosine biosynthesis in Wolinella succinogenes (strain ATCC 29543 / DSM 1740 / CCUG 13145 / JCM 31913 / LMG 7466 / NCTC 11488 / FDC 602W) (Vibrio succinogenes)

Class: tRNA modification

Member: NADPH-dependent 7-cyano-7-deazaguanine reductase, gene queF (WS0003), UniProt Q7MSY1, EC 1.7.1.13
  7-aminomethyl-7-carbaguanine + 2 NADP(+) = 7-cyano-7-carbaguanine + 2 NADPH + 3 H(+) [RHEA:13409]
  Location: Cytoplasm
  Function: Catalyzes the NADPH-dependent reduction of 7-cyano-7-deazaguanine (preQ0) to 7-aminomethyl-7-deazaguanine (preQ1).
  Evidence for the pathway: by sequence model
Member: Queuine tRNA-ribosyltransferase, gene tgt (WS1519), UniProt Q7M8N8, EC 2.4.2.29
  7-aminomethyl-7-carbaguanine + guanosine(34) in tRNA = 7-aminomethyl-7-carbaguanosine(34) in tRNA + guanine [RHEA:24104]
  Cofactors: Zn(2+)
  Function: Catalyzes the base-exchange of a guanine (G) residue with the queuine precursor 7-aminomethyl-7-deazaguanine (PreQ1) at position 34 (anticodon wobble position) in tRNAs with GU(N) anticodons (tRNA-Asp, -Asn, -His and -Tyr). Catalysis occurs through a double-displacement mechanism. The nucleophile active site attacks the C1' of nucleotide 34 to detach the guanine base from the RNA, forming a covalent enzyme-RNA intermediate. The proton acceptor active site deprotonates the incoming PreQ1, allowing a nucleophilic attack on the C1' of the ribose to form the product. After dissociation, two additional enzymatic reactions on the tRNA convert PreQ1 to queuine (Q), resulting in the hypermodified nucleoside queuosine (7-(((4,5-cis-dihydroxy-2-cyclopenten-1-yl)amino)methyl)-7-deazaguanosine).
  Evidence for the pathway: by sequence model
